Text mining of the figure suggests these Homo sapiens genes: RIGI, MAVS, TBK1, IRF3

Caption: PEDV nsp15 antagonizes host antiviral response by degradating the RNA levels of TBK1 and IRF3. During PEDV infection, the RNA transcriptional levels of TBK1 and IRF3 were degraded by viral encoded nsp15 protein in an endoribonuclease activity dependent manner, resulting in reduction of endogenous TBK1 and IRF3. The decreased TBK1 and IRF3, two key effectors during IFN signaling pathway, circumvent IFN production and IFN mediated antiviral response.
Paper: Porcine Epidemic Diarrhea Virus nsp15 Antagonizes Interferon Signaling by RNA Degradation of TBK1 and IRF3. Yang Wu, et al. Viruses. 2020 Jun;12(6):599. PMC7354440, F8
Pathway figure: PEDV nsp15 antagonizes host antiviral response by degradating the RNA levels of TBK1 and IRF3
